Olfr1049 (MGI:MGI:3030883)
GO-CAM causal activity model. Organism: Mus musculus.

Annotated activities:
- Or8k18 acts causally upstream of or within G protein-coupled receptor signaling pathway [sequence alignment: PMID 14611657]
- Or8k18 acts causally upstream of or within sensory perception of smell [sequence alignment: PMID 14611657]
- Or8k18 has olfactory receptor activity [sequence alignment: PMID 14611657]
Other statements:
- Or8k18 (located in membrane) [sequence alignment: PMID 14611657]